Mechanism of epithelial-to-mesenchymal transition (EMT)
Mitochondrial Dysfunction: A Novel Potential Driver of Epithelial-to-Mesenchymal Transition in Cancer. Flora Guerra, et al. Front Oncol. 2017;7:295. PMC5716985, F1

The mechanism of epithelial-to-mesenchymal transition (EMT). (A) Cellular changes associated with EMT. Epithelial tumor cells are shown in light brown, and stromal cells are shown in cyan. EMT begins with alterations in gene expression of epithelial cancer cells (step 2) that determine loss of the epithelial phenotype accompanied by alterations in nearby stromal cells (shown as a shift of stromal cell color from blue to red) (step 3). Loss of cell-to-cell attachment receptors and integrins occurs and continues to step 4 and beyond. EMT allows the cells to increase their invasiveness determining degradation of extracellular matrix (ECM) proteins, cytoskeleton reconstruction, extravasation, angiogenesis, as well as anoikis and drug resistance (step 5). (B) The regulatory network of EMT. Some important extracellular molecules in the tumor microenvironment, such as TGF-β, HGF, FGF, EGF, and Wnt bind to their respective receptors to induce activation of intracellular pathway, such as MAPK, PI3K, and Wnt/β-catenin. In turn, they regulate induction of EMT-inducing transcription factors (EMT-TFs), including SNAIL, SLUG, ZEB, TWIST, and FOXC2, which are responsible for molecular and physical changes occurring during EMT. Also hypoxia contributes to trigger EMT and participates in the EMT regulatory network through activation of HIFs.

Candidate Homo sapiens genes, from OCR of the figure and alias matching: HGF, EGF, CTNNB1, FOXC2, CDH1, CDH2
